Pathway figure: Apoptotic cascade
Paper: Protease signalling: the cutting edge. Boris Turk, et al. EMBO J. 2012 Apr 4;31(7):1630-1643. PMC3321211, Figure 4
Candidate Homo sapiens genes, from OCR of the figure and alias matching: BID, BAX, PAF1, CASP9, CASP3, XIAP

Caption: The apoptotic cascade. The two major apoptotic pathways, the extrinsic one (the death receptor pathway) and the intrinsic one (the mitochondrial pathway) are shown schematically. All the major proteolytic (black) and non-proteolytic steps (magenta) are marked with arrows, whereas the proteases (caspases and cathepsins) are shown in white characters in dark grey field. The lysosomal amplification loop is also marked, although the link between mitochondria and lysosomes has not been established yet. The direct destabilization of lysosomes (marked with a lightning) seems the only way that the lysosomes destabilization can trigger the apoptotic cascade, although it also ends up in self-amplification through the engagement of the mitochondrial pathway.
